Relations of Homo sapiens PPP2R5E in INOH, through Pathway Commons
Pathway Commons derived these pairs by rule from the database's reactions. Any PMIDs belong to those reactions, and may not test the pair. Where INOH names a whole class, such as kinases, every member is listed, tested or not.

PPP2R5E changes the state of ARAF [PMID 8637718, 11325826, 11494123, 11756411, 12932319, 14530258 and 21 more]; BRAF [PMID 8637718, 11325826, 11494123, 11756411, 12932319, 14530258 and 21 more]; RAF1 [PMID 8637718, 11325826, 11494123, 11756411, 12932319, 14530258 and 21 more].
PPP2R5E controls phosphorylation of ARAF [PMID 8637718, 11325826, 11494123, 11756411, 12932319, 14530258 and 20 more]; BRAF [PMID 8637718, 11325826, 11494123, 11756411, 12932319, 14530258 and 20 more]; RAF1 [PMID 8637718, 11325826, 11494123, 11756411, 12932319, 14530258 and 21 more].